methylhistaprodifen
Bos taurus, Comparative Toxicogenomics Database, MeSH C118995

Interactions in context:
- Guanosine Triphosphate affects the reaction [methylhistaprodifen binds to and results in increased activity of HRH1 protein] (PMID 12669185)
- methylhistaprodifen binds to and results in increased activity of HRH1 protein (PMID 12669185)
- Triprolidine inhibits the reaction [methylhistaprodifen results in increased activity of HRH1 protein] (PMID 12669185)
